Soat1 (MGI:MGI:104665)
Organism: Mus musculus
Type: Gene Ontology causal activity model

Annotated activities:
- Soat1 acts causally upstream of or within cholesterol metabolic process [direct assay: PMID 15845870]
- Soat1 has sterol O-acyltransferase activity [direct assay: PMID 15845870]
Other statements:
- Soat1 (located in membrane) [sequence orthology: GO_REF:0000008]